MNXR115909: aminomethyltransferase

Reaction: a tetrahydrofolate (MNXM13027) + N(6)-(S(8)-aminomethyldihydrolipoyl)-L-lysine residue (MNXM2628) = a 5,10-methylenetetrahydrofolate (MNXM162297) + N(6)-dihydrolipoyl-L-lysine residue (MNXM4426) + NH4(+) (MNXM729302)
Not balanced or not checked.
Compounds:
- a tetrahydrofolate (MNXM13027; metacycM:THF-GLU-N), C19H21N7O5*, charge -1, SMILES [*]C(=O)CC[C@H](NC(=O)C1=CC=C(NC[C@H]2CNC3=C(N2)C(=O)NC(N)=N3)C=C1)C(=O)[O-]
- N(6)-(S(8)-aminomethyldihydrolipoyl)-L-lysine residue (MNXM2628; chebi:14949), C15H29N3O2S2*2, charge 0, SMILES [*]N[C@@H](CCCCNC(=O)CCCCC(S)CCSCN)C([*])=O
- a 5,10-methylenetetrahydrofolate (MNXM162297; metacycM:METHYLENE-THF-GLU-N), C20H21N7O5*, charge -1, SMILES [*]C(=O)CC[C@H](NC(=O)C1=CC=C(N2C[C@H]3CNC4=C(C(=O)NC(N)=N4)N3C2)C=C1)C(=O)[O-]
- N(6)-dihydrolipoyl-L-lysine residue (MNXM4426; chebi:50746), C14H26N2O2S2*2, charge 0, SMILES [*]N[C@@H](CCCCNC(=O)CCCCC(S)CCS)C([*])=O
- NH4(+) (MNXM729302; chebi:28938), H4N, charge 1, SMILES [H][N+]([H])([H])[H]
EC numbers: 2.1.2.10 (aminomethyltransferase)

The same reaction in each source database:
- MetaCyc GCVT-RXN: a [glycine-cleavage complex H protein] N6-aminomethyldihydrolipoyl-L-lysine + a tetrahydrofolate <=> a [glycine-cleavage complex H protein] N6-dihydrolipoyl-L-lysine + a 5,10-methylenetetrahydrofolate + ammonium
